Organism: Salmonella paratyphi C (strain RKS4594)

Sub-pathway: glutathione from L-cysteine and L-glutamate
Step 1 of 2: Glutamate--cysteine ligase, gene gshA (SPC_2864), UniProt C0PWL7, EC 6.3.2.2
  L-cysteine + L-glutamate + ATP = gamma-L-glutamyl-L-cysteine + ADP + phosphate + H(+) [RHEA:13285]
  Evidence for the pathway: by sequence model

Pathway: glutathione biosynthesis (sulfur metabolism) in Salmonella paratyphi C (strain RKS4594).
